microRNA-21 Mediates Stretch-Induced Osteogenic Differentiation in Human Periodontal Ligament Stem Cells
microRNA-21 Mediates Stretch-Induced Osteogenic Differentiation in Human Periodontal Ligament Stem Cells. Fulan Wei, et al. Stem Cells Dev. 2015 Feb 1;24(3):312-319. PMC4303015, FIG. 2.

The miR-21 gene network (TGF-β signaling pathway) was determined based on the KEGG pathway analyses. The constructed subnetwork of miR-21 and its potential target genes shows an enrichment of genes involved in the TGF-β signaling pathway. TGF-β, transforming growth factor-beta.

Candidate Homo sapiens genes, from OCR of the figure and alias matching: BMP8A, BMPR1B, ZFYVE16, TDP1, LTBP1, THBS1, SMAD7, ACVR2B, SMAD5, PITX2, SMURF2, TGFBR2, ACVR1C, ACVRL1, BMPR2
